(6E)-3,5-dioxo-7-phenylhept-6-enoyl-[styrylpyrone synthase] (cpd48949) in ModelSEED biochemistry

formula C27H36N3O11PR2S, charge 0; SMILES *[NH2+][C@@H](COP(=O)([O-])OCC(C)(C)[C@@H](O)C(=O)NCCC(=O)NCCSC(=O)CC(=O)CC(=O)/C=C/c1ccccc1)C(*)=O

Synonyms: [styrylpyrone synthase 1] triketide intermediate

MetaCyc Styryl-Pyrone-1-3Ketide

Formed in:
- 2 H+ + 2 Malonyl-CoA + Cinnamoyl-CoA + Polyketide-ACP-Proteins <=> 3 CoA + 2 CO2 + (6E)-3,5-dioxo-7-phenylhept-6-enoyl-[styrylpyrone synthase] (rxn59723)
Consumed in:
- (6E)-3,5-dioxo-7-phenylhept-6-enoyl-[styrylpyrone synthase] <=> Polyketide-ACP-Proteins + (E)-4-hydroxy-6-(styryl)pyran-2-one (rxn58728)